Mediterranean versus Red sea corals facing climate change, a transcriptome analysis
Mediterranean versus Red sea corals facing climate change, a transcriptome analysis. Keren Maor-Landaw, et al. Sci Rep. 2017;7:42405. PMC5299404, F4

Fold changes of sty6pH (left) and bala12pH (right) genes are represented by a color scale. A dot stands for an insignificant contig annotation corresponding to each organism and ref. for an average fold change value of several contig annotations. AJs are mediated through calcium-dependent cadherins linked to the actin cytoskeleton via α-and β-catenins. Chrodate-like classic cadherins were not observed in the cnidarian Nematostella, as well as in our studied corals, however, the cadherin genes found belong to the protocadherin subfamily of cadherin superfamily. Regulation of AJs can be by α-catenin interactions with actin-associated proteins (Afadin and VCL), via the small GTPase RAC1 and Cdc42, or alternatively through posttranslational modifications of AJ components. Cadherin-catenin complexes are negatively regulated by tyrosine phosphorylation of β-catenin by receptor tyrosine kinases or cytoplasmic tyrosine kinases; SRC, Fyn and YES1 and positively regulated by casein kinase II (CKII) and protein tyrosine phosphatases (PTPs). Additional regulation is through GTPase-activating protein IQGAP binding to RAC1, which is thought to displace the latter from interacting with β-catenin, thereby freeing β-catenin to interact with α-catenin. Dissociation of β-catenin is likely to render cadherin susceptible to proteasome-mediated degradation or recycling back to the cell surface. WNT signaling acts as a positive regulator, activating transcription factors by stabilizing β-catenin and promoting its binding to TCF (transcription factor3). Various growth factors, including: HGF, FGF, and TGFβ2, regulate cadherin expression indirectly via transcription factor SNAI2/Slug, which eventually inhibits cadherin expression. Transcriptional activation of β-catenin is stimulated via TGF-beta signaling by enhancing the interaction between CREBB-binding protein and SMAD3. Adhesion of neighboring cells can also be mediated via NOTCH and DLL1 or nectin, which results in lateral inhibition of cell differentiation and firm adhesion.

Possible Homo sapiens genes, matched automatically to the figure's text: SRC, NOTCH3, ACP1, TCF7, RHOA, VCL, EGFR, MAP3K7, NLK
